MNXR96457: Catalase A, peroxisomal (ethanol)

Reaction: ethanol (MNXM1108092) + H2O2 (MNXM732620) = acetaldehyde (MNXM75) + 2 H2O (WATER)
Mass and charge balanced.
EC numbers: 1.11.1.6 (catalase)

The same reaction in each source database:
- BiGG CAT2p (Catalase A, peroxisomal (ethanol)): 2 H2O H2O + Acetaldehyde = Hydrogen peroxide + Ethanol
- MetaCyc RXN66-1: ethanol + hydrogen peroxide => 2 H2O + acetaldehyde
- ModelSEED rxn26776 (RXN66-1.c): H2O2 + Ethanol = 2 H2O + Acetaldehyde
- ModelSEED rxn26777 (RXN66-1.x): H2O2 + Ethanol = 2 H2O + Acetaldehyde
- ModelSEED rxn28877 (RXN66-1.m): H2O2 + Ethanol = 2 H2O + Acetaldehyde
- ModelSEED rxn38673 (RXN66-1.d): H2O2 + Ethanol = 2 H2O + Acetaldehyde
- VMH CAT2p: Hydrogen peroxide + Ethanol => Acetaldehyde + 2 Water
